TBP (TATA box binding protein)
Signalling relations curated in SPIKE. Organism: Homo sapiens.

Member of: TFIID (complex); CSNK2B-TBP (complex); TFIIIB-Type 3 Promoter Selective Complex (complex); TFIIIB-Type 1 and 2 Promoter Selective Complex (complex)
Upstream: MAF1 inhibits (-) TBP by transcription regulation [Johnson 2007, PMID 17499043]
Upstream: CSNK2B activates (+) TBP by physical interaction [Johnston 2002, PMID 11997511]
Interacts with: SET [PMID 17318177]; EP300 (IP) [PMID 16713569]; RELA (IP) [PMID 16713569]; DRAP1 (IP) [PMID 16713569]; CCNY (Y2H) [PMID 16713569]; GTF2F2 (IP) [PMID 16713569]; GTF2E2 (IP) [PMID 16713569]; PAX6 (IP) [PMID 16713569]; GTF2A1 (IP) [PMID 8006019, 16713569]; TAF1C (IP) [PMID 16713569, 17268553]; CREM (IP) [PMID 16713569]; MCM2 (IP) [PMID 16713569]; PSMC2 (IP) [PMID 16713569]; FOXM1 [PMID 16965535]; ESR1 (IP) [PMID 16713569]; JUND (IP) [PMID 16713569]; TAF1B (IP) [PMID 16713569, 17318177]; SNORD12C [PMID 7666533]; MYC (IP) [PMID 16713569]; MAD2L1 (IP) [PMID 16713569]; COL26A1 (IP) [PMID 16713569]; MDM2 (IP) [PMID 16713569]; NFYB (IP) [PMID 16713569]; UBTF (IP) [PMID 16713569]; HMGB1 (IP) [PMID 8006019, 16713569]
Interacts with: CXXC1 (IP) [PMID 16713569]; POU2F1 (IP) [PMID 16713569]; TAF1L (IP) [PMID 16713569]; GTF2B (IP) [PMID 8006019, 16713569]; POU2F2 (IP) [PMID 16713569]; HHEX [PMID 11054411]; FATE1 (IP) [PMID 16713569]; BTAF1 (IP) [PMID 16713569]; IKZF1 (IP) [PMID 16713569]; FOXF2 (IP) [PMID 16713569]; NFKBIB (Y2H) [PMID 14743216, 17145710]; SNAPC2 (IP) [PMID 16713569]; RBMX2 (IP) [PMID 16713569]; NFIA [PMID 8121800]; RXRA (IP) [PMID 16713569]; CREG1 (IP) [PMID 16713569]; BRF2 (IP) [PMID 16713569, 17353931]; HNF4A [PMID 9792714]; HAP1 (IP) [PMID 16713569]; REL (IP) [PMID 16713569]; TAF12 [PMID 17268553]; TAF7L (IP) [PMID 16713569]; HNRNPK [PMID 8628302]; HSF1 (IP) [PMID 16713569]; WDR62 (Y2H) [PMID 17145710]
Interacts with: BRF1 (IP) [PMID 16713569]; DR1 (IP) [PMID 16713569]; NR3C1 (IP) [PMID 16713569]; RB1 (IP) [PMID 16713569]; ACTR10 (IP) [PMID 16713569]; FOS (IP) [PMID 16713569]; EDF1 (IP) [PMID 16713569]; SNAPC4 (IP) [PMID 16713569]; TADA2A (IP) [PMID 16713569]; GTF2E1 (IP) [PMID 16713569]; HTT (IP) [PMID 16713569]; MSX1 (IP) [PMID 16713569]; SPIB (IP) [PMID 10196196, 16713569]; TRIP4 (IP) [PMID 16713569]; TAF1A (IP) [PMID 16713569, 17318177]; NCOA1 (IP) [PMID 16713569]; BCL3 (IP) [PMID 16713569]; TAF1 (IP) [PMID 7680771, 15564746, 16713569]; JUN (IP) [PMID 16713569]; NCOA3 (IP) [PMID 16713569]; KDM5A (IP) [PMID 16713569]; RAD1 (IP) [PMID 16713569]; AHR (IP) [PMID 16713569]; ASF1B (IP) [PMID 16713569]; TP53 (IP) [PMID 9349482, 16713569]
Interacts with: GTF2A2 (IP) [PMID 7724559, 16713569]; NACA (IP) [PMID 16713569]; TEAD1 [PMID 8423815]; POU3F2 (Y2H) [PMID 11029584]